Possible Homo sapiens genes, matched automatically to the figure's text: PAM, LRIT1, SHCBP1, CAD, DFFB, ACOD1, CTH, SLC2A1, PER1, COMT

Caption: The lignin synthesis pathway map. The color scale represents the module-trait correlation from −3 (purple) to 3 (orange). The color bar indicates the expression and correlation levels from low (purple) to high (orange). The place includes the secondary xylem (blue) and phloem (tender green). The year represents the different stages of development, including 1-year-old (red), 2-year-old (purple), and 3-year-old (grass green)
Paper: Insights into Molecular Mechanism of Secondary Xylem Rapid Growth in Salix psammophila. Hongxia Qiao, et al. Plants (Basel). 2025 Feb;14(3). PMC11819810, F4
Pathway figure: Lignin synthesis pathway map
